A KEGG ortholog group

Pathways
- ABC transporters (map02010)

Functional classification
- KEGG Orthology (KO) > Brite Hierarchies > Protein families: signaling and cellular processes > Transporters
- Transporters > ABC transporters, prokaryotic type > ABC-2 type and other transporters > Bacitracin transporter

This ortholog is bacitracin transport system permease protein.
KEGG ortholog K19310
Symbol: bcrB

Cross-references
- COG: COG1277
- TC: 3.A.1.131.1

References
- Podlesek Z et al. Bacillus licheniformis bacitracin-resistance ABC transporter: relationship to mammalian multidrug resistance. Mol Microbiol 16:969-76 (1995) PMID:7476193
- Podlesek Z et al. The role of the bacitracin ABC transporter in bacitracin resistance and collateral detergent sensitivity. FEMS Microbiol Lett 188:103-6 (2000) doi:10.1111/j.1574-6968.2000.tb09176.x
